Glycogen biosynthesis in Halothermothrix orenii (strain H 168 / OCM 544 / DSM 9562)

Class: Glycan biosynthesis

Member: 1,4-alpha-glucan branching enzyme GlgB, gene glgB (Hore_06930), UniProt B8CVY1, EC 2.4.1.18
  Transfers a segment of a (1->4)-alpha-D-glucan chain to a primary hydroxy group in a similar glucan chain.
  Function: Catalyzes the formation of the alpha-1,6-glucosidic linkages in glycogen by scission of a 1,4-alpha-linked oligosaccharide from growing alpha-1,4-glucan chains and the subsequent attachment of the oligosaccharide to the alpha-1,6 position.
  Evidence for the pathway: by sequence model
